(2E,6E,10E)-geranylgeraniol + NADPH + O2 + H(+) = 16-hydroxy-(2E,6E,10E)-geranylgeraniol + NADP(+) + H2O
Rhea reaction RHEA:43992

Left side:
- (2E,6E,10E)-geranylgeraniol [(E,E,E)-geranylgeraniol]: CHEBI:46762; formula C20H34O, charge 0; SMILES CC(C)=CCC/C(C)=C/CC/C(C)=C/CC/C(C)=C/CO
- NADPH [NADPH(4−)]: CHEBI:57783; formula C21H26N7O17P3, charge -4; SMILES NC(=O)C1=CN([C@@H]2O[C@H](COP(=O)([O-])OP(=O)([O-])OC[C@H]3O[C@@H](n4cnc5c(N)ncnc54)[C@H](OP(=O)([O-])[O-])[C@@H]3O)[C@@H](O)[C@H]2O)C=CC1
- O2 [dioxygen]: CHEBI:15379; formula O2, charge 0; SMILES O=O
- H(+) [hydron]: CHEBI:15378; formula H, charge 1; SMILES [H+]
Right side:
- 16-hydroxy-(2E,6E,10E)-geranylgeraniol [ω-hydroxygeranylgeraniol]: CHEBI:83953; formula C20H34O2, charge 0; SMILES C/C(=C\CC/C(C)=C/CC/C(C)=C/CC/C(C)=C/CO)CO
- NADP(+) [NADP(3−)]: CHEBI:58349; formula C21H25N7O17P3, charge -3; SMILES NC(=O)c1ccc[n+]([C@@H]2O[C@H](COP(=O)([O-])OP(=O)([O-])OC[C@H]3O[C@@H](n4cnc5c(N)ncnc54)[C@H](OP(=O)([O-])[O-])[C@@H]3O)[C@@H](O)[C@H]2O)c1
- H2O [water]: CHEBI:15377; formula H2O, charge 0; SMILES O
Reaction SMILES (left to right): CC(C)=CCC/C(C)=C/CC/C(C)=C/CC/C(C)=C/CO.NC(=O)C1=CN([C@@H]2O[C@H](COP(=O)([O-])OP(=O)([O-])OC[C@H]3O[C@@H](N4C=NC5=C4N=CN=C5N)[C@H](OP(=O)([O-])[O-])[C@@H]3O)[C@@H](O)[C@H]2O)C=CC1.O=O.[H+]>>C/C(=C\CC/C(C)=C/CC/C(C)=C/CC/C(C)=C/CO)CO.NC(=O)C1=CC=C[N+]([C@@H]2O[C@H](COP(=O)([O-])OP(=O)([O-])OC[C@H]3O[C@@H](N4C=NC5=C4N=CN=C5N)[C@H](OP(=O)([O-])[O-])[C@@H]3O)[C@@H](O)[C@H]2O)=C1.[H]O[H]
Status: approved, chemically balanced.

Enzymes curated in Swiss-Prot (1 proteins, 1 organisms):
- Mycobacterium tuberculosis (strain ATCC 25618 / H37Rv): cyp124, Methyl-branched lipid omega-hydroxylase (P9WPP3; physiological direction left-to-right; experimental; PMID:19933331)

Literature: PMID:19933331
